Target: ZC3H10
Organism: Homo sapiens
Identifier: Q96K80
Protein name: Zinc finger CCCH domain-containing protein 10

Regulation collected from pathway and interaction resources:
1. E2F4 (Transcription factor E2F4) regulates transcription of ZC3H10 [HTRIdb; PMID 17531812]
2. FOXP3 (Forkhead box protein P3) regulates transcription of ZC3H10 [HTRIdb; PMID 20554955]
3. Binding partners, no direction known: ATXN1 [HPRD, IntAct, Lit-BM-17, SPIKE; PMID 16713569, 23275563, 32814053, 17145710]; DAZAP2 [HuRI, IntAct, SPIKE; PMID 19060904, 32296183]; RBPMS [HPRD, IntAct, SPIKE; PMID 16189514, 25416956, 17145710]

Intercellular roles and location: intracellular